One subsystem of Casini2022 - Methanothermobacter marburgensis Marburg (BioModels MODEL2211290003), a genome-scale metabolic model of Methanothermobacter marburgensis str. Marburg: 21 reactions and 11 genes.

1. NadX: aspartate dehydrogenase (NAD), EC 1.4.1.21
   L-Aspartate + NAD+ => Intracellular proton, H+_c + Iminoaspartate, 2-iminobutanedioate, 2-iminosuccinate + NADH  (cytosol)
   Genes: ISG34_06710

2. NadC: Nicotinate-nucleotide diphosphorylase (carboxylating), EC 2.4.2.19
   Intracellular proton, H+_c + 5-Phospho-alpha-D-ribose 1-diphosphate + quinolinate, Pyridine-2,3-dicarboxylate <=> CO2 + Nicotinate D-ribonucleotide + Diphosphate  (cytosol)
   Genes: ISG34_02000

3. NadD: Nicotinate-nucleotide adenylyltransferase, EC 2.7.7.1
   ATP + Nicotinate D-ribonucleotide => Deamino-NAD+, Nicotinic acid adenine dinucleotide + Diphosphate  (cytosol)
   Genes: ISG34_02985

4. NadE: NAD synthase (nh3), EC 6.3.1.5
   ATP + Deamino-NAD+, Nicotinic acid adenine dinucleotide + Ammonia => AMP + 2 Intracellular proton, H+_c + NAD+ + Diphosphate  (cytosol)
   Genes: ISG34_00470

5. NadK: NAD kinase (CTP), EC 2.7.1.23
   Cytidine triphosphate + NAD+ <=> Cytidine diphosphate + Intracellular proton, H+_c + NADP+, coenzyme II  (cytosol)
   Genes: ISG34_06235

6. NadK: NAD kinase (UTP), EC 2.7.1.23
   UTP, Uridine 5'-triphosphate, Uridine triphosphate + NAD+ <=> UDP, Uridine 5'-diphosphate + Intracellular proton, H+_c + NADP+, coenzyme II  (cytosol)
   Genes: ISG34_06235

7. Thioredoxin reductase (NADPH), EC 1.8.1.9
   Intracellular proton, H+_c + NADPH + Oxidized thioredoxin <=> NADP+, coenzyme II + Reduced thioredoxin  (cytosol)
   Genes: ISG34_05400

8. NadX: aspartate dehydrogenase (NADP), EC 1.4.1.21
   L-Aspartate + NADP+, coenzyme II => Intracellular proton, H+_c + Iminoaspartate, 2-iminobutanedioate, 2-iminosuccinate + NADPH  (cytosol)
   Genes: ISG34_06710

9. NadA: Quinolinate synthase, EC 2.5.1.72
   Glycerone phosphate, Dihydroxyacetone phosphate + Iminoaspartate, 2-iminobutanedioate, 2-iminosuccinate => 2 H2O + Phosphate + quinolinate, Pyridine-2,3-dicarboxylate + Intracellular proton, H+_c  (cytosol)
   Genes: ISG34_01975

10. Nicotinate D-ribonucleotide phosphohydrolase, EC 3.1.3.5
   H2O + Nicotinate D-ribonucleotide <=> Phosphate + Nicotinate D-ribonucleoside, beta-D-Ribosylnicotinate  (cytosol)
   Genes: ISG34_00375 or ISG34_00110

11. NadK: NAD kinase (ATP), EC 2.7.1.23
   ATP + NAD+ => ADP + Intracellular proton, H+_c + NADP+, coenzyme II  (cytosol)
   Genes: ISG34_06235

12. NadK: NAD kinase (GTP), EC 2.7.1.23
   Guanosine 5'-triphosphate + NAD+ => Guanosine 5'-diphosphate + Intracellular proton, H+_c + NADP+, coenzyme II  (cytosol)
   Genes: ISG34_06235

13. NadK: NAD kinase (dATP), EC 2.7.1.23
   dATP, 2'-Deoxyadenosine 5'-triphosphate, Deoxyadenosine 5'-triphosphate, Deoxyadenosine triphosphate + NAD+ => dADP, 2'-Deoxyadenosine 5'-diphosphate + Intracellular proton, H+_c + NADP+, coenzyme II  (cytosol)
   Genes: ISG34_06235

14. NadD: Nicotinamide-nucleotide adenylyltransferase, EC 2.7.7.1
   ATP + beta-nicotinamide D-ribonucleotide, NMN, Nicotinamide D-ribonucleotide <=> NAD+ + Diphosphate  (cytosol)
   Genes: ISG34_02985

15. Nicotinamide ribonucleotide phosphohydrolase, EC 3.1.3.5
   H2O + beta-nicotinamide D-ribonucleotide, NMN, Nicotinamide D-ribonucleotide <=> Phosphate + Nicotinamide-beta-riboside, N-Ribosylnicotinamide  (cytosol)
   Genes: ISG34_00375 or ISG34_00110

16. gap: NADH hydratase
   H2O + NADH <=> (6R)-6beta-Hydroxy-1,4,5,6-tetrahydronicotinamide-adenine dinucleotide, (R)-NADHX  (cytosol)
   Genes: ISG34_06875

17. NADHX epimerase, EC 5.1.99.6
   (6S)-6beta-Hydroxy-1,4,5,6-tetrahydronicotinamide-adenine dinucleotide, (S)-NADH-hydrate, (S)-NADHX, (6S)-6-Hydroxy-1,4,5,6-tetrahydronicotinamide-adenine dinucleotide <=> (6R)-6beta-Hydroxy-1,4,5,6-tetrahydronicotinamide-adenine dinucleotide, (R)-NADHX  (cytosol)
   Genes: ISG34_08105

18. gap: NADHP hydratase
   H2O + NADPH <=> (6R)-6beta-Hydroxy-1,4,5,6-tetrahydronicotinamide-adenine dinucleotide phosphate, (R)-NADHPX  (cytosol)
   Genes: ISG34_06875

19. NADPHX epimerase, EC 5.1.99.6
   (6R)-6beta-Hydroxy-1,4,5,6-tetrahydronicotinamide-adenine dinucleotide phosphate, (R)-NADHPX <=> (6S)-6beta-Hydroxy-1,4,5,6-tetrahydronicotinamide-adenine dinucleotide phosphate, (S)-NADPH-hydrate, (S)-NADPHX  (cytosol)
   Genes: ISG34_08105

20. nnr: NADPHX dehydratase, Bifunctional NAD(P)H-hydrate repair, EC 4.2.1.136
   ADP + (6S)-6beta-Hydroxy-1,4,5,6-tetrahydronicotinamide-adenine dinucleotide phosphate, (S)-NADPH-hydrate, (S)-NADPHX => AMP + 2 Intracellular proton, H+_c + NADPH + Phosphate  (cytosol)
   Genes: ISG34_08105

21. nnr: NADHX dehydratase, Bifunctional NAD(P)H-hydrate repair, EC 4.2.1.136
   ADP + (6S)-6beta-Hydroxy-1,4,5,6-tetrahydronicotinamide-adenine dinucleotide, (S)-NADH-hydrate, (S)-NADHX, (6S)-6-Hydroxy-1,4,5,6-tetrahydronicotinamide-adenine dinucleotide => AMP + 2 Intracellular proton, H+_c + NADH + Phosphate  (cytosol)
   Genes: ISG34_08105

Genes: ISG34_06710, ISG34_01975, ISG34_02000, ISG34_02985, ISG34_00470, ISG34_06235, ISG34_00375, ISG34_00110, ISG34_05400, ISG34_06875, ISG34_08105

Subsystem: NAD/NADP biosynthesis